Automatic matches of the figure's words to Homo sapiens gene names (unchecked): C2, HP, DAO, AR, AGT

Caption: Distribution of the targets of Fuzi on the compressed adrenergic signaling in cardiomyocytes pathway. The nodes with red stars correspond to the targets of Fuzi, and the light blue nodes are targets in TNF signaling pathway. The compressed pathway was obtained from KEGG.
Paper: Revealing the efficacy-toxicity relationship of Fuzi in treating rheumatoid arthritis by systems pharmacology. Wuwen Feng, et al. Sci Rep. 2021;11:23083. PMC8630009, F8
Pathway figure: Revealing the efficacy-toxicity relationship of Fuzi in treating rheumatoid arthritis by systems pharmacology
